Kinetic measurements of one enzymatic reaction
Agrocybe aegerita: unspecific peroxygenase (EC 1.11.2.1), APO1 (B9W4V6). Source: Novel haloperoxidase from the agaric basidiomycete Agrocybe aegerita oxidizes aryl alcohols and aldehydes (PMID 15294788).
  forward direction; pH 7; kcat 108 s^-1, kcat/Km(2,6-Dimethoxyphenol) 3.61e+05 M^-1 s^-1, concentration(H2O2) 0.002 M, Km(2,6-Dimethoxyphenol) 0.000298 M
Bjerkandera adusta: versatile peroxidase (EC 1.11.1.16). Source: A study on reducing substrates of manganese-oxidizing peroxidases from Pleurotus eryngii and Bjerkandera adusta (PMID 9654123).
  forward direction; rate law Michaelis-Menten; pH 3; Vmax 0.0004667 mol s^-1 g^-1, concentration(H2O2) 0.0001 M, Km(2,6-Dimethoxyphenol) 0.00017 M
Coprinus radians: unspecific peroxygenase (EC 1.11.2.1), APO (B9W4V8). Source: The coprophilous mushroom Coprinus radians secretes a haloperoxidase that catalyzes aromatic peroxygenation (PMID 17601809).
  forward direction; rate law Michaelis-Menten; pH 4.5; kcat/Km(2,6-Dimethoxyphenol) 5850 M^-1 s^-1, kcat 2 s^-1, Km(2,6-Dimethoxyphenol) 0.000342 M
Phanerochaete chrysosporium: lignin peroxidase (EC 1.11.1.14). Source: Mechanistic features of lignin peroxidase-catalyzed oxidation of substituted phenols and 1,2-dimethoxyarenes (PMID 12857756).
  forward direction; rate law Michaelis-Menten; pH 3.5; concentration(unknown compound) 2e-07 M, concentration(H2O2) 0.0003 M, concentration(2,6-Dimethoxyphenol) 0 to 0.002 M, kcat 27 ± 3 s^-1, Km(2,6-Dimethoxyphenol) 9.7e-05 ± 4.5e-05 M
  forward direction; rate law Michaelis-Menten; pH 3.5; concentration(unknown compound) 5e-07 M, kcat 15 ± 1 s^-1, Km(2,6-Dimethoxyphenol) 1.3e-05 ± 7e-06 M, concentration(2,6-Dimethoxyphenol) 0 to 0.001 M, concentration(H2O2) 1e-06 M
Pleurotus eryngii: versatile peroxidase (EC 1.11.1.16).
  forward direction; rate law Michaelis-Menten; pH 3; concentration(2,6-Dimethoxyphenol) 0.0025 M, Km(2,6-Dimethoxyphenol) 0.0002 M, concentration(H2O2) 0.0001 M, kcat 6 s^-1
  forward direction; rate law Michaelis-Menten; pH 3; Km(2,6-Dimethoxyphenol) 0.001 M, concentration(H2O2) 0.0001 M, concentration(2,6-Dimethoxyphenol) 0.0025 M, kcat 3 s^-1
Pleurotus eryngii: versatile peroxidase (EC 1.11.1.16), vpl2 (O94753). Source: A study on reducing substrates of manganese-oxidizing peroxidases from Pleurotus eryngii and Bjerkandera adusta (PMID 9654123).
  forward direction; rate law Michaelis-Menten; pH 3; Km(2,6-Dimethoxyphenol) 0.0003 M, concentration(H2O2) 0.0001 M, Vmax 0.0004 mol s^-1 g^-1
Pleurotus eryngii: versatile peroxidase (EC 1.11.1.16), vps1 (Q9UVP6). Source: Description of a versatile peroxidase involved in the natural degradation of lignin that has both manganese peroxidase and lignin peroxidase substrate interaction sites (PMID 10187820).
  forward direction; rate law Michaelis-Menten; pH 3; concentration(H2O2) 0.0001 M, Km(H2O2) 2e-06 M, concentration(2,6-Dimethoxyphenol) 0.0025 M
  forward direction; rate law Michaelis-Menten; pH 3; concentration(H2O2) 0.0001 M, Km(H2O2) 3e-06 M, concentration(2,6-Dimethoxyphenol) 0.0025 M

Reaction: H2O2 + 2,6-Dimethoxyphenol <-> 2 H2O + Oxidized donor (SABIO-RK)